lycopene hydro-lyase (1-hydroxy-1,2-dihydrolycopene-forming)
KEGG reaction R07536

[Equation]
Spheroidene + H2O <=> Hydroxyspheroidene

[Compounds]
H2O (C00001, H2O)
Spheroidene (C15900, C41H60O)
Hydroxyspheroidene (C15902, C41H62O2)

[Substrate-product pairs]
Spheroidene / Hydroxyspheroidene (RC00966)

[Pathways]
Carotenoid biosynthesis (map00906)
Metabolic pathways (map01100)
Biosynthesis of secondary metabolites (map01110)

[Enzymes]
carotenoid 1,2-hydratase (EC 4.2.1.131)

[Orthologs]
carotenoid 1,2-hydratase (crtC, K09844)

[Comment]
hydroxyneurosporene dehydrogenase(crtC)
